Reaction: H2O + 4-Trifluoromethylbenzoyl-CoA <-> Coenzyme A + 4-Trifluoromethylbenzoic acid (SABIO-RK)

Pseudomonas sp.: 4-hydroxybenzoyl-CoA thioesterase (EC 3.1.2.23), P56653. Source: Structure-activity analysis of base and enzyme-catalyzed 4-hydroxybenzoyl coenzyme A hydrolysis (PMID 16962159).
  4-Trifluoromethylbenzoyl-CoA + H2O => Coenzyme A + 4-Trifluoromethylbenzoic acid
  H2O + 4-Trifluoromethylbenzoyl-CoA => Coenzyme A + 4-Trifluoromethylbenzoic acid; rate law Michaelis-Menten; recombinant; pH 7.5, 25 °C; Km(4-Trifluoromethylbenzoyl-CoA) 0.0003 ± 3e-05 M, kcat/Km(4-Trifluoromethylbenzoyl-CoA) 130 M^-1 s^-1, concentration(unknown compound) 2.16e-05 M, kcat 0.038 ± 0.001 s^-1